tris(2,3-dibromopropyl)phosphate
Homo sapiens, Comparative Toxicogenomics Database, MeSH C012085

Tris(2,3-dibromopropyl)phosphate results in increased expression of mRNA:
- CPT2, DGAT2 (PMID 30966736)

Tris(2,3-dibromopropyl)phosphate results in decreased expression of protein:
- PPARA (PMID 30966736)

Interactions in context:
- CYP3A4 protein affects the metabolism of tris(2,3-dibromopropyl)phosphate (PMID 2271712, 2655891)
- GSTA1 protein affects the metabolism of tris(2,3-dibromopropyl)phosphate (PMID 8242859)
- GSTA1 protein results in increased susceptibility to tris(2,3-dibromopropyl)phosphate (PMID 8242859)
- GSTP1 protein affects the metabolism of tris(2,3-dibromopropyl)phosphate (PMID 8242859)
- GSTP1 protein results in increased susceptibility to tris(2,3-dibromopropyl)phosphate (PMID 8242859)

Effects on cell and tissue processes:
- tris(2,3-dibromopropyl)phosphate results in increased aerobic respiration, in Hep G2 Cells (PMID 30966736)
- tris(2,3-dibromopropyl)phosphate affects ATP metabolic process, in Hep G2 Cells (PMID 30966736)
- [tris(2,3-dibromopropyl)phosphate affects ATP metabolic process] which results in decreased abundance of Adenosine Triphosphate, in Hep G2 Cells (PMID 30966736)
- tris(2,3-dibromopropyl)phosphate results in decreased triglyceride homeostasis, in Hep G2 Cells (PMID 30966736)
- [tris(2,3-dibromopropyl)phosphate results in decreased triglyceride homeostasis] which results in increased abundance of Triglycerides, in Hep G2 Cells (PMID 30966736)
